A human signalling or metabolic network element (an asterisk marks a variant)

Definition
Mn2+ -| CxII -> QH2

Steps
(1) Mn2+ (Manganese(2+)) inhibits CxII (SDHA+SDHB+SDHC+SDHD).
(2) CxII leads to QH2 (Ubiquinol).

Perturbants
* C19610 (Mn2+)  Manganese(2+)

Metabolites
* Ubiquinol (C00390)

Genes
* SDHA; succinate dehydrogenase complex flavoprotein subunit A (GeneID 6389)
* SDHB; succinate dehydrogenase complex iron sulfur subunit B (GeneID 6390)
* SDHC; succinate dehydrogenase complex subunit C (GeneID 6391)
* SDHD; succinate dehydrogenase complex subunit D (GeneID 6392)

This network is Manganese to electron transfer in Complex II.
KEGG network element N01402, Homo sapiens
Type: Env factor

Network maps
* Alzheimer disease (nt06460)
* Parkinson disease (nt06463)
* Pathways of neurodegeneration (nt06466)

Pathways
* Alzheimer disease (hsa05010)
* Parkinson disease (hsa05012)

Diseases
* Alzheimer disease (H00056)
* Parkinson disease (H00057)

References
* Martins AC Jr et al. New Insights on the Role of Manganese in Alzheimer's Disease and Parkinson's Disease. Int J Environ Res Public Health 16:E3546 (2019) doi:10.3390/ijerph16193546
* Gunter TE et al. An analysis of the effects of Mn2+ on oxidative phosphorylation in liver, brain, and heart mitochondria using state 3 oxidation rate assays. Toxicol Appl Pharmacol 249:65-75 (2010) doi:10.1016/j.taap.2010.08.018
* Bonke E et al. Manganese ions induce H2O2 generation at the ubiquinone binding site of mitochondrial complex II. Arch Biochem Biophys 580:75-83 (2015) doi:10.1016/j.abb.2015.06.011
